Kluyveromyces_marxianus-GEM: Glutathione metabolism
Organism: Kluyveromyces marxianus
9 reactions and 11 genes.

reaction | equation | compartment | EC | gene rule | PMID
r_0857: 5-oxo-L-proline amidohydrolase (ATP-hydrolysing) | 5-oxoproline + ATP + 2 H2O => ADP + 2 H+ + L-glutamate + phosphate | cytoplasm | 3.5.2.9 | KLMA_10012 or OXP1 or OXP1 | -
r_0865: L-glutamate:L-cysteine gamma-ligase (ADP-forming) | ATP + L-cysteine + L-glutamate => ADP + H+ + L-gamma-glutamyl-L-cysteine + phosphate | cytoplasm | 6.3.2.2 | GSH1 | -
r_0864: gamma-L-glutamyl-L-cysteine:glycine ligase (ADP-forming) | ATP + L-gamma-glutamyl-L-cysteine + L-glycine => ADP + glutathione + H+ + phosphate | cytoplasm | 6.3.2.3 | GSH2 | -
r_0858: glutathione:hydrogen-peroxide oxidoreductase | 2 glutathione + hydrogen peroxide <=> glutathione disulfide + 2 H2O | cytoplasm | 1.11.1.9 | GPX2 or HYR1 | -
r_0863: glutathione gamma-glutamylaminopeptidase | glutathione + H2O => L-cysteinylglycine + L-glutamate | cytoplasm | 2.3.2.2 | ECM38 | -
r_0859: L-cysteinylglycine dipeptidase | H2O + L-cysteinylglycine => L-cysteine + L-glycine | cytoplasm | 3.4.11.1, 3.4.11.2, 3.4.11.23, 3.4.13.3 | APE2 or APE2 | -
r_0860: glutathione:NADP+ oxidoreductase | 2 glutathione + NADP(+) <=> glutathione disulfide + H+ + NADPH | mitochondrion | 1.8.1.7 | GLR1 | -
r_0861: Isocitrate:NADP+ oxidoreductase (decarboxylating) | isocitrate + NADP(+) => 2-oxoglutarate + CO2 + NADPH | cytoplasm | 1.1.1.42 | IDP1 or IDP2 | -
r_0862: Isocitrate:NADP+ oxidoreductase (decarboxylating) | isocitrate + NADP(+) => 2-oxoglutarate + CO2 + NADPH | mitochondrion | 1.1.1.42 | IDP1 or IDP2 | -

Genes: KLMA_10012, OXP1, GPX2, HYR1, APE2, GLR1, IDP1, IDP2, ECM38, GSH2, GSH1